UMP biosynthesis via de novo pathway in Pseudomonas aeruginosa (strain UCBPP-PA14)

Class: Pyrimidine metabolism

Sub-pathway: (S)-dihydroorotate from bicarbonate
Step 2 of 3: Aspartate carbamoyltransferase catalytic subunit, gene pyrB (PA14_05260), UniProt Q02U10, EC 2.1.3.2
  carbamoyl phosphate + L-aspartate = N-carbamoyl-L-aspartate + phosphate + H(+) [RHEA:20013]
  Evidence for the pathway: by sequence model
Step 3 of 3: Dihydroorotase, gene pyrC (PA14_18710), UniProt Q02QZ8, EC 3.5.2.3
  (S)-dihydroorotate + H2O = N-carbamoyl-L-aspartate + H(+) [RHEA:24296]
  Cofactors: Zn(2+)
  Evidence for the pathway: by sequence model

Sub-pathway: orotate from (S)-dihydroorotate (quinone route)
Step 1 of 1: Dihydroorotate dehydrogenase (quinone), gene pyrD (PA14_24640), UniProt Q02PL5, EC 1.3.5.2
  (S)-dihydroorotate + a quinone = orotate + a quinol [RHEA:30187]
  Cofactors: FMN
  Location: Cell membrane; Peripheral membrane protein
  Evidence for the pathway: by sequence model

Sub-pathway: UMP from orotate
Step 1 of 2: Orotate phosphoribosyltransferase, gene pyrE (PA14_70370), UniProt Q02E31, EC 2.4.2.10
  orotidine 5'-phosphate + diphosphate = orotate + 5-phospho-alpha-D-ribose 1-diphosphate [RHEA:10380]
  Cofactors: Mg(2+)
  Evidence for the pathway: by sequence model
Step 2 of 2: Orotidine 5'-phosphate decarboxylase, gene pyrF (PA14_26890), UniProt Q02P38, EC 4.1.1.23
  orotidine 5'-phosphate + H(+) = UMP + CO2 [RHEA:11596]
  Function: Catalyzes the decarboxylation of orotidine 5'-monophosphate (OMP) to uridine 5'-monophosphate (UMP).
  Evidence for the pathway: by sequence model
